thiaton
Rattus norvegicus, Comparative Toxicogenomics Database, MeSH C030950

Interactions in context:
- thiaton inhibits the reaction [Indomethacin results in increased activity of MPO protein] (PMID 11855677)
- thiaton inhibits the reaction [Indomethacin results in increased activity of NOS2 protein] (PMID 11855677)
